A view of CD133 expression as it relates to variety of normal tissue and cancer stem cells
CD133, Stem Cells, and Cancer Stem Cells: Myth or Reality?. Xiazhen Yu, et al. Curr Colorectal Cancer Rep. 2011 Dec;7(4):253-259. PMC3207123, F1

A view of CD133 expression as it relates to variety of normal tissue and cancer stem cells. CD133 expression is due to the lack of CpG island methylation and is regulated by several important pathways, including miR-200a, which serves as stemness promoter through the canonical Wnt/β-catenin pathway. There are three reported isoforms, CD133-1, CD133-2, and CD133-3, which are detected in different tissue stem cells, niche, and normal tissues

Automatic matches of the figure's words to Homo sapiens gene names (unchecked): MIR200A, MTOR, HIF1A, CXCR4
